# endosperm defective 1
KEGG ortholog K28920
Symbol: EDE1

[Genes in model organisms]
Arabidopsis thaliana (thale cress): EDE1
Oryza sativa japonica (Japanese rice): 4346625
